# L10_leader regulon

Organism: Roseiflexus castenholzii DSM 13941
Source: RegPrecise 3
Regulator type: RNA regulatory element
Size: 2 genes in 1 operons
Method: comparative genomics reconstruction; positions are relative to the first gene's start codon

Regulated operons:
- rplJ-rplL. Element: ACAGGTGAATAGTCG... at -163 (score 33.9). Genes: rplJ (Rcas_4318): LSU ribosomal protein L10p (P0); rplL (Rcas_4317): LSU ribosomal protein L7/L12 (P1/P2).

Biological process: Ribosome biogenesis
Regulator family: RF00557
Regulog: L10_leader - Chloroflexia
